Pathway: 7-cyano-7-deazaguanine biosynthesis
Organism: Yersinia pseudotuberculosis serotype O:3 (strain YPIII)

Class: Purine metabolism

Member: 7-cyano-7-deazaguanine synthase, gene queC (YPK_3227), UniProt B1JHR4, EC 6.3.4.20
  7-carboxy-7-carbaguanine + NH4(+) + 2 ATP => 7-cyano-7-carbaguanine + 2 AMP + 2 diphosphate + 2 H(+) [RHEA:27982]
  7-carboxy-7-carbaguanine + ATP + H(+) => 7-carboxyadenylyl-7-carbaguanine + diphosphate [RHEA:85175]
  7-carboxyadenylyl-7-carbaguanine + NH4(+) => 7-amido-7-carbaguanine + AMP + 2 H(+) [RHEA:85179]
  7-amido-7-carbaguanine + ATP => 7-iminomethyladenylyl-7-carbaguanine + diphosphate [RHEA:85183]
  7-iminomethyladenylyl-7-carbaguanine => 7-cyano-7-carbaguanine + AMP + H(+) [RHEA:85187]
  Cofactors: Zn(2+)
  Evidence for the pathway: by sequence model
